Automatic matches of the figure's words to Homo sapiens gene names (unchecked): PES1, IL6, YY1

Caption: Hypothetical roles of linear and circular ANRIL lncRNA in regulating inflammation and cell survival in human vascular endothelial cells and potential drug targets. TNF-α triggers NF-κB activation, which induces ANRIL transcription (). Linear ANRIL can be converted to circular ANRIL (). Linear ANRIL interacts with the transcription factor yin yang-1 (YY1) to form a functional complex that binds to and regulates expression of target genes such as IL-6/8. Circular ANRIL interacts with pescadillo homologue 1 (PES1) to form a complex with the pre-ribosomal assembly complex, that impairs ribosome biogenesis, leading to activation of p53 and a subsequent increase in apoptosis and decrease in the proliferative rate (). This pathway may promote atheroprotection by eliminating over-proliferating cells in atherosclerotic plaques. Neither TNFα nor NF-κB antagonists do seem suitable for wide-spread use in anti-inflammatory therapies of PD or CAD, because of their serious side effects. Since ANRIL is located downstream of TNFα and NF-κB, ANRIL or its downstream targets may be better suited as drug targets to inhibit the pro-inflammatory activities linked to this signaling pathway [modified according to ref. ()].
Paper: Roles of the Chr.9p21.3 ANRIL Locus in Regulating Inflammation and Implications for Anti-Inflammatory Drug Target Identification. Ghazal Aarabi, et al. Front Cardiovasc Med. 2018;5:47. PMC5968182, F1
Pathway figure: Hypothetical roles of linear and circular ANRIL lncRNA in regulating inflammation and cell survival in human vascular endothelial cells and potential drug targets
